(S)-lactoyl-AMP + L-lysyl-[protein] = N(6)-[(S)-lactoyl]-L-lysyl-[protein] + AMP + 2 H(+)
Rhea reaction RHEA:80275

Left side:
- (S)-lactoyl-AMP [(S)-lactoyl-AMP(1−)]: CHEBI:231470; formula C13H17N5O9P, charge -1; SMILES C[C@H](O)C(=O)OP(=O)([O-])OC[C@H]1O[C@@H](n2cnc3c(N)ncnc32)[C@H](O)[C@@H]1O
- L-lysyl-[protein]: GENERIC:9752; reactive part L-lysine residue (CHEBI:29969)
Right side:
- N(6)-[(S)-lactoyl]-L-lysyl-[protein]: GENERIC:19466; reactive part N(6)-[(S)-lactoyl]-L-lysine residue (CHEBI:231527)
- AMP [adenosine 5'-monophosphate(2−)]: CHEBI:456215; formula C10H12N5O7P, charge -2; SMILES Nc1ncnc2c1ncn2[C@@H]1O[C@H](COP(=O)([O-])[O-])[C@@H](O)[C@H]1O
- 2 x H(+) [hydron]: CHEBI:15378; formula H, charge 1; SMILES [H+]
Reaction SMILES (left to right): C[C@H](O)C(=O)OP(=O)([O-])OC[C@H]1O[C@@H](N2C=NC3=C2N=CN=C3N)[C@H](O)[C@@H]1O.*N[C@@H](CCCC[NH3+])C(*)=O>>*N[C@@H](CCCCNC(=O)[C@H](C)O)C(*)=O.NC1=NC=NC2=C1N=CN2[C@@H]1O[C@H](COP(=O)([O-])[O-])[C@@H](O)[C@H]1O.[H+].[H+]
Status: approved, chemically balanced.
Gene Ontology function: GO:0141207 peptide lactyltransferase (ATP-dependent) activity

Enzymes curated in Swiss-Prot (9 proteins, 6 organisms):
- Escherichia coli (strain K12): alaS, Alanine--tRNA ligase (P00957; physiological direction left-to-right; experimental; PMID:38653238)
- Homo sapiens (Human): AARS1, Alanine--tRNA ligase, cytoplasmic (P49588; physiological direction left-to-right; experimental; PMID:38512451, PMID:38653238, PMID:39322678); AARS2, Alanine--tRNA ligase, mitochondrial (Q5JTZ9; physiological direction left-to-right; experimental; PMID:39322678)
- Mesocricetus auratus (Golden hamster): Aars1, Alanine--tRNA ligase, cytoplasmic (Q8CFX8; by sequence model)
- Mus musculus (Mouse): Aars2, Alanine--tRNA ligase, mitochondrial (Q14CH7; physiological direction left-to-right; by sequence model); Aars1, Alanine--tRNA ligase, cytoplasmic (Q8BGQ7; by sequence model)
- Pongo abelii (Sumatran orangutan) (Pongo pygmaeus abelii): AARS1, Alanine--tRNA ligase, cytoplasmic (Q5RC02; by sequence model)
- Rattus norvegicus (Rat): Aars2, Alanine--tRNA ligase, mitochondrial (D3ZX08; physiological direction left-to-right; by sequence model); Aars1, Alanine--tRNA ligase, cytoplasmic (P50475; by sequence model)

Literature: PMID:38653238, PMID:38512451
